One subsystem of OptFlux repository model iSR432, a genome-scale metabolic model of an organism that the file does not name: 1 reaction.

1. L-alaninetransaminase, EC 2.6.1.2
   2-Oxoglutarate + ala-L ⇌ glu-L + Pyruvate  (cytosol)

Subsystem: Glutamate metabolism